MNXR170682: reaction in the MetaNetX namespace

Reaction: holo-[peptidyl-carrier protein] (MNXM1090317) + 3'-L-prolyl-AMP (MNXM481917) = L-prolyl-[peptidyl-carrier protein] (MNXM1090834) + AMP (MNXM728294)
Not balanced or not checked.

The same reaction in each source database:
- Rhea 56280: 3'-L-prolyl-AMP + holo-[peptidyl-carrier protein] = L-prolyl-[peptidyl-carrier protein] + AMP
